Caption: Crosstalk between the mTOR and Hippo pathway in cancer cells. Yap acts as the effector of the Hippo pathway and regulates PI3K/Akt pathway through miR-29 and PTEN. There is mutual crosstalk between YAP and mTORC1. Additionally, mTORC2 negatively regulates AMOTL2, which, in turn, activates YAP. AMOTL2, angiomotin-like protein 2; GPCRs, G-protein-coupled receptors; miR-29, microRNA-29; mTORC1, mechanistic target of rapamycin complex 1; mTORC2, mechanistic target of rapamycin complex 2; Mst, macrophage-stimulating; Lats, large tumor suppressor kinase; PI3K, phosphoinositide 3-kinase; PTEN, phosphatase and tensin homolog; YAP, Yes-associated protein.
Paper: mTOR Signaling Components in Tumor Mechanobiology. Antonios N. Gargalionis, et al. Int J Mol Sci. 2022 Feb;23(3):1825. PMC8837098, F3
Pathway figure: mTOR Signaling Components in Tumor Mechanobiology
